1-Acylglycero-Phosphocholines (cpd28647) in ModelSEED biochemistry

Formed in:
- H2O + Lecithin <=> Carboxylates + 1-Acylglycero-Phosphocholines (rxn28077, EC 3.1.1.4)
- H2O + Lecithin <=> Linolenate + 1-Acylglycero-Phosphocholines (rxn28257, EC 3.1.1.4)
- Lecithin + Sterols <=> Steryl-Esters + 1-Acylglycero-Phosphocholines (rxn37914, EC 2.3.1.43)